Potential Role of Curcumin in Modulating the Master Antioxidant Pathway in Diabetic Hypoxia-Induced Complications
The Potential Role of Curcumin in Modulating the Master Antioxidant Pathway in Diabetic Hypoxia-Induced Complications. Somayyeh Ghareghomi, et al. Molecules. 2021 Dec;26(24):7658. PMC8706440, F5

Anti-inflammatory effects of curcumin through modulation on Nrf2 and HIF1. Considering their correlation, modulation of Nrf2 and HIF-1 signaling pathways reduces diabetic complications by balancing ROS levels.

Possible Mus musculus genes, matched automatically to the figure's text: Maf, 106821731, Hif1a
